Organism: Arabidopsis thaliana
Source: AraCyc 15.0

Steps:
1. uridine + H2O => D-ribofuranose + uracil (EC 3.2.2.3)
   enzyme: uridine nucleosidase, encoded by URH1 (AT2G36310.1); evidence: experimental, PMID 19293370
   enzyme: uridine ribohydrolase, encoded by URH1 (AT2G36310.1); Km uridine 800 µM; evidence: experimental, PMID 19293370, 21235647
   follows step 3
2. 5-phospho-α-D-ribose 1-diphosphate + uracil => diphosphate + UMP (EC 2.4.2.9)
   enzyme: uracil phosphoribosyltransferase, encoded by AT1G55810.4, AT3G27190.1, AT3G27440.1, AT4G26510.1; evidence: computational
   enzyme: uridine kinase/uracil phosphoribosyltransferase, encoded by AT5G40870.1; evidence: experimental, PMID 17143579
   enzyme: uracil phosphoribosyltransferase, encoded by AT3G53900.2; located in plastid; evidence: computational, experimental, PMID 19563437
3. UMP + H2O => uridine + phosphate (EC 3.1.3.5)
   no enzyme is linked to this step in the database
   follows step 4
4. uridine + GTP => H+ + UMP + GDP (EC 2.7.1.48)
   enzyme: uridine kinase/uracil phosphoribosyltransferase, encoded by AT5G40870.1; evidence: experimental, PMID 17143579
   enzyme: uridine kinase, encoded by AT3G27440.1, AT4G26510.1, AT3G27190.1; evidence: computational
   enzyme: GTP:uridine 5'-phosphotransferase, encoded by AT1G55810.4; evidence: computational

Genes (14): URH1, UKL3, UKL2, UKL5, UKL4, UK/UPRT1, UPP, AT2G38680, AT2G23890, AT4G14930, AT1G75210, AT5G48960, AT1G72880, SAL1

The pathway described above is: pyrimidine salvage pathway

Identifier: PWYQT-4445
Pathway class: Pyrimidine Nucleotide Biosynthesis
Linked pathways: 5-phospho-α-D-ribose 1-diphosphate -> PRPP biosynthesis I
Evidence: author statement, experimental
References: PMID 16669783, 15820655, 14977572, 9490773, 17143579, 15806101, 14593172

Summary:
General background: Pyrimidine nucleotide are essential compounds required in a plethora of metabolic events that ensure normal growth, development and reproduction of plants [PMID 16669783]. As true for the nucleotides fabricated in the superpathway of purine nucleotides de novo biosynthesis I pyrimidines are produced in a energy consuming biosynthetic pathway (see UMP biosynthesis I), hence plants have developed ways to recycle nucleosides and components in metabolic low-cost pathways such as in the pyrimidine salvage pathway (this pathway). 

It appears that a tight correlation exists in plants which connects pyrimidine de novo biosynthesis and salvage pathway in a coordinately regulated manner [PMID 15820655]. When cells are at rest the demand for nucleotides can be generally satisfied by reusing preformed nucleosides and bases through the corresponding salvage pathways. It has also been reported that in time of high requisition such as germination, pollen tube growth, flowering, and seed set the salvage pathway appears to be the preferred source for nucleotide production during the first few hours which only later on switches over to the de novo biosynthesis of pyrimidine nucleotides [PMID 14977572].

About the pathway: Uridine 5'-monophosphate (UMP) is the end product of the de novo biosynthesis. UMP can be recycled via two compounds involved in pyrimidine metabolism, i.e. the base uracil and the nucleoside uridine. Uracil is the only base that can be directly reused whereas pyrimidine nucleosides such as uridine and cytidine are restored to their corresponding nucleotides UMP and CMP, respectively [PMID 9490773]. 

The only enzyme that has been functionally characterized in the Arabidopsis pathway is the bi-functional uridine kinase/ uracil phosphoribosyltransferase (AtUK/UPRT1). The uridine kinase activity was found in the N-terminal region of the gene whereas the uracil phosphoribosyltransferase activity was located in the C-terminal region. The molecular function of UK, i.e. catalyzing the formation of uridine 5'-monophosphate (UMP) from uridine and adenine 5'-triphosphate (ATP) and UPRT, i.e. catalyzing the formation of UMP from uracil and phosphoribosyl-α-1-pyrophosphate (PRPP), respectively was confirmed in mutants and double mutants of E. coli [PMID 17143579]. It has been shown that certain enzymes involved in salvage pathways e.g. uracil phosphoribosyltransferase (UPRT) exist in small gene families in plants with the isoforms being differentially expressed either in the cytosol or plastids [PMID 15806101] [PMID 14593172].

The two other enzymes of the Arabidopsis pyrimidine salvage pathway, i.e. the pyrimidin specific 5'-nucleotidase (EC 3.1.3.5) and the uridine nucleosidase (EC 3.2.2.3) have not yet been cloned and remain to be characterized.
